Curated chemical-gene interactions, Comparative Toxicogenomics Database
Organism: Rattus norvegicus

The compound results in decreased lipidation of protein:
- Cd59b (PMID 27931811)

The compound results in increased mutagenesis of gene:
- Hprt1 (PMID 7728755)

The compound results in increased mutagenesis of:
- Piga (PMID 21729764)

Interactions in context:
- the compound results in increased mutagenesis of and results in decreased activity of PIGA protein (PMID 27931811)

Effects on cell and tissue processes:
- Antimycin A promotes the reaction [the compound results in increased cell death], in Hepatocytes, Cells, Cultured (PMID 10967318)
- Deferoxamine inhibits the reaction [the compound results in increased cell death], in Hepatocytes, Cells, Cultured (PMID 10967318)
- [the compound results in increased abundance of Reactive Oxygen Species] which results in increased cell death, in Hepatocytes, Cells, Cultured (PMID 10967318)
- the compound results in increased cell death, in Hepatocytes, Cells, Cultured (PMID 10967318)
- Rotenone promotes the reaction [the compound results in increased cell death], in Hepatocytes, Cells, Cultured (PMID 10967318)
- Thenoyltrifluoroacetone promotes the reaction [the compound results in increased cell death], in Hepatocytes, Cells, Cultured (PMID 10967318)
- Tocopherols inhibits the reaction [the compound results in increased cell death], in Hepatocytes, Cells, Cultured (PMID 10967318)
- the compound results in increased cellular response to DNA damage stimulus, in Spermatids (PMID 27059372)
- the compound results in decreased GPI anchor biosynthetic process, in Reticulocytes (PMID 27931811)
- Antimycin A promotes the reaction [the compound results in increased membrane lipid catabolic process], in Hepatocytes, Cells, Cultured (PMID 10967318)
- Carbonyl Cyanide m-Chlorophenyl Hydrazone inhibits the reaction [[the compound results in increased abundance of Reactive Oxygen Species] which results in increased membrane lipid catabolic process], in Hepatocytes, Cells, Cultured (PMID 10967318)
- Deferoxamine inhibits the reaction [the compound results in increased membrane lipid catabolic process], in Hepatocytes, Cells, Cultured (PMID 10967318)
- [the compound results in increased abundance of Reactive Oxygen Species] which results in increased membrane lipid catabolic process, in Hepatocytes, Cells, Cultured (PMID 10967318)
- the compound results in increased membrane lipid catabolic process, in Hepatocytes, Cells, Cultured (PMID 10967318)
- Proadifen inhibits the reaction [the compound results in increased membrane lipid catabolic process], in Hepatocytes, Cells, Cultured (PMID 10967318)
- Rotenone promotes the reaction [the compound results in increased membrane lipid catabolic process], in Hepatocytes, Cells, Cultured (PMID 10967318)
- Thenoyltrifluoroacetone promotes the reaction [the compound results in increased membrane lipid catabolic process], in Hepatocytes, Cells, Cultured (PMID 10967318)
- Tocopherols inhibits the reaction [the compound results in increased membrane lipid catabolic process], in Hepatocytes, Cells, Cultured (PMID 10967318)

Compound: Ethyl Methanesulfonate (MeSH D005020)
